L-arginine biosynthesis in Eremothecium gossypii (strain ATCC 10895 / CBS 109.51 / FGSC 9923 / NRRL Y-1056) (Yeast) (Ashbya gossypii)

Class: Amino-acid biosynthesis

Sub-pathway: L-ornithine and N-acetyl-L-glutamate from L-glutamate and N(2)-acetyl-L-ornithine (cyclic)
Step 1 of 1: Arginine biosynthesis bifunctional protein ArgJ, mitochondrial, gene ADR138C, UniProt Q759Y5, EC 2.3.1.35, 2.3.1.1
  N(2)-acetyl-L-ornithine + L-glutamate = N-acetyl-L-glutamate + L-ornithine [RHEA:15349]
  L-glutamate + acetyl-CoA = N-acetyl-L-glutamate + CoA + H(+) [RHEA:24292]
  Location: Mitochondrion matrix
  Evidence for the pathway: by sequence model

Sub-pathway: N(2)-acetyl-L-ornithine from L-glutamate
Step 1 of 4: Arginine biosynthesis bifunctional protein ArgJ, mitochondrial, gene ADR138C, UniProt Q759Y5, EC 2.3.1.35, 2.3.1.1
  N(2)-acetyl-L-ornithine + L-glutamate = N-acetyl-L-glutamate + L-ornithine [RHEA:15349]
  L-glutamate + acetyl-CoA = N-acetyl-L-glutamate + CoA + H(+) [RHEA:24292]
  Location: Mitochondrion matrix
  Evidence for the pathway: by sequence model
Step 1 of 4: Amino-acid acetyltransferase, mitochondrial, gene ARG2 (ADR120C), UniProt Q75A07, EC 2.3.1.1
  L-glutamate + acetyl-CoA = N-acetyl-L-glutamate + CoA + H(+) [RHEA:24292]
  Location: Mitochondrion
  Function: N-acetylglutamate synthase involved in arginine biosynthesis.
Step 4 of 4: Acetylornithine aminotransferase, mitochondrial, gene ARG8 (ADL191W), UniProt Q75AW1, EC 2.6.1.11
  N(2)-acetyl-L-ornithine + 2-oxoglutarate = N-acetyl-L-glutamate 5-semialdehyde + L-glutamate [RHEA:18049]
  Cofactors: pyridoxal 5'-phosphate
  Location: Mitochondrion matrix

Sub-pathway: carbamoyl phosphate from bicarbonate
Step 1 of 1: Carbamoyl phosphate synthase arginine-specific small chain, gene CPA1 (AFR534W), UniProt Q752N9, EC 6.3.5.5
  hydrogencarbonate + L-glutamine + 2 ATP + H2O = carbamoyl phosphate + L-glutamate + 2 ADP + phosphate + 2 H(+) [RHEA:18633]
  L-glutamine + H2O = L-glutamate + NH4(+) [RHEA:15889]
  Location: Cytoplasm
  Evidence for the pathway: by similarity
Step 1 of 1: Carbamoyl phosphate synthase arginine-specific large chain, gene CPA2 (ABR157W), UniProt Q75D66, EC 6.3.4.16, 6.3.5.5
  hydrogencarbonate + L-glutamine + 2 ATP + H2O = carbamoyl phosphate + L-glutamate + 2 ADP + phosphate + 2 H(+) [RHEA:18633]
  hydrogencarbonate + NH4(+) + 2 ATP = carbamoyl phosphate + 2 ADP + phosphate + 2 H(+) [RHEA:18029]
  Cofactors: Mg(2+), Mn(2+)
  Location: Cytoplasm
  Evidence for the pathway: by similarity
